Histidine biosynthesis bifunctional protein hisIE (hisI, b2026, UniProt P06989); also called Phosphoribosyl-AMP cyclohydrolase, PRA-CH, Phosphoribosyl-ATP pyrophosphatase, PRA-PH

Organism: Escherichia coli K-12 MG1655
EC: 3.5.4.19, 3.6.1.31
Location: Cytoplasm
General function: Involved in phosphoribosyl-AMP cyclohydrolase activity
Specific function: 1-(5-phosphoribosyl)-ATP + H(2)O = 1-(5- phosphoribosyl)-AMP + diphosphate

Reactions
Phosphoribosyl-ATP + Water => Hydrogen ion + Pyrophosphate + Phosphoribosyl-AMP

Metabolites
1-(5-phosphoribosyl)-5-((5-phosphoribosylamino)methylideneamino)imidazole-4-carboxamide; AICAR; Hydrogen ion; Phosphoribosyl-AMP; Phosphoribosyl-ATP; PhosphoribosylformiminoAICAR-phosphate; Pyrophosphate; Water

Gene Ontology
Function: catalytic activity; cyclohydrolase activity; hydrolase activity; hydrolase activity, acting on acid anhydrides; hydrolase activity, acting on acid anhydrides, in phosphorus-containing anhydrides; hydrolase activity, acting on carbon-nitrogen (but not peptide) bonds; hydrolase activity, acting on carbon-nitrogen (but not peptide) bonds, in cyclic amidines; phosphoribosyl-AMP cyclohydrolase activity; phosphoribosyl-ATP diphosphatase activity; pyrophosphatase activity
Process: cellular amino acid and derivative metabolic process; cellular amino acid metabolic process; cellular metabolic process; histidine biosynthetic process; histidine family amino acid metabolic process; histidine metabolic process; metabolic process

References
PMID 9278503, PMID 3062174, PMID 3018428, PMID 16738553, PMID 9097040, PMID 8201624, PMID 7536735